Disease: Riboflavin-responsive exercise intolerance
KEGG disease H02779
Category: Inherited metabolic disorder

Riboflavin-responsive exercise intolerance (RREI) is an autosomal recessive disorder with a neuromuscular phenotype of early-onset ataxia, myoclonia, dysarthria, muscle weakness, and exercise intolerance. Supplementation with riboflavin, the precursor of flavin adenine dinucleotide (FAD), improves patients' clinical symptoms. It has been reported that mutations in SLC25A32 cause this disease. SLC25A32 encodes the mitochondrial FAD transporter.

[Genes]
  SLC25A32 (solute carrier family 25 member 32)

[Classification]
  Human diseases in ICD-11 classification > 05 Endocrine, nutritional or metabolic diseases > Metabolic disorders > Inborn errors of metabolism > 5C53  Inborn errors of energy metabolism

[Cross-references]
  ICD-11: 5C53.2Y
  OMIM: 616839

[References]
  Schiff M et al. SLC25A32 Mutations and Riboflavin-Responsive Exercise Intolerance. N Engl J Med 374:795-7 (2016) doi:10.1056/NEJMc1513610
  Hellebrekers DMEI et al. Novel SLC25A32 mutation in a patient with a severe neuromuscular phenotype. Eur J Hum Genet 25:886-888 (2017) doi:10.1038/ejhg.2017.62
  Peng MZ et al. Mitochondrial FAD shortage in SLC25A32 deficiency affects folate-mediated one-carbon metabolism. Cell Mol Life Sci 79:375 (2022) doi:10.1007/s00018-022-04404-0
